MNXR185473: reaction in the MetaNetX namespace

Reaction: H(+) + O2 + NADPH + 5-methyl-N-(4-nitrophenyl)-1-oxo-1lambda4-thiophene-2-carboxamide = NADP(+) + 5-methyl-N-(4-nitrophenyl)-1,1-dioxo-1lambda6-thiophene-2-carboxamide + H2O
Mass and charge balanced.
EC numbers: 1.14.13

The same reaction in each source database:
- MetaCyc RXN-18717: 5-methyl-N-(4-nitrophenyl)-1-oxo-1lambda4-thiophene-2-carboxamide + NADPH + dioxygen + H+ => 5-methyl-N-(4-nitrophenyl)-1,1-dioxo-1lambda6-thiophene-2-carboxamide + NADP+ + H2O
- ModelSEED rxn43990: NADPH + O2 + H+ + 5-methyl-N-(4-nitrophenyl)-1-oxo-1lambda4-thiophene-2-carboxamide = H2O + NADP + 5-methyl-N-(4-nitrophenyl)-1,1-dioxo-1lambda6-thiophene-2-carboxamide
